Quinol and Quinone Biosynthesis in Streptomyces albus J1074
Subsystem of Salb-GEM, a genome-scale metabolic model of Streptomyces albus J1074. It holds 1 reaction and 1 gene.
The model file names no subsystems; reactions are grouped by the subsystem or pathway that their identifiers have in BiGG, VMH, KEGG or MetaCyc, so a group may be only a fragment of its pathway.

1. Dehypoxanthine futalosine:S-adenosyl-L-methionine oxidoreductase (DXFUTOR)
   S-Adenosyl-L-methionine + de-Hypoxanthine futalosine -> Cyclic de-hypoxanthine futalosine + 5'-Deoxyadenosine + H+ + L-Methionine  (cytoplasm)
   Genes: XNR_3624
   Note: Included by getModelFromHomology